A mathematical model

Component membrane
  values: V = -82.72 millivolt, R = 8.3143 joule per mole kelvin, T = 310 kelvin, F = 96.4867 coulomb per millimole, Cm = 100 picoF, stim_start = 0 millisecond, stim_period = 1000 millisecond, stim_duration = 2 millisecond, stim_amplitude = -2900 picoA
  i_stim = {stim_amplitude if time - floor(time / stim_period) * stim_period >= stim_start and time - floor(time / stim_period) * stim_period <= stim_start + stim_duration; otherwise 0}
  d(V)/dtime = (-(i_Na + i_K1 + i_to + i_Kur_d + i_Kr + i_Ks + i_Ca + i_Cl_Ca + i_p_Ca + i_NaCa + i_NaK + i_B_Na + i_B_Ca + i_B_Cl + i_stim)) / Cm
Component fast_sodium_current
  values: g_Na = 7.8 nanoS per picoF
  i_Na = g_Na * m^3 * h * j * (V - E_Na)
  E_Na = R * T / F * ln(Na_o / Na_i)
Component fast_sodium_current_m_gate
  values: m = 0.002256
  alpha_m = 0.32 * (V + 47.13) / (1 - exp((-0.1) * (V + 47.13)))
  beta_m = 0.08 * exp(V / (-11))
  d(m)/dtime = alpha_m * (1 - m) - beta_m * m
Component fast_sodium_current_h_gate
  values: h = 0.975
  alpha_h = {0.135 * exp((V + 80) / (-6.8)) if V < -40; otherwise 0}
  beta_h = {3.56 * exp(0.079 * V) + 310000 * exp(0.35 * V) if V < -40; otherwise 1 / (0.13 * (1 + exp((V + 10.66) / (-11.1))))}
  d(h)/dtime = alpha_h * (1 - h) - beta_h * h
Component fast_sodium_current_j_gate
  values: j = 0.9843
  alpha_j = {((-127140) * exp(0.2444 * V) - 3.474e-05 * exp((-0.04391) * V)) / (1 + exp(0.311 * (V + 79.23))) * (V + 37.78) if V < -40; otherwise 0}
  beta_j = {0.1212 * exp((-0.01052) * V) / (1 + exp((-0.1378) * (V + 40.14))) if V < -40; otherwise 0.3 * exp((-2.535e-07) * V) / (1 + exp((-0.1) * (V + 32)))}
  d(j)/dtime = alpha_j * (1 - j) - beta_j * j
Component time_independent_potassium_current
  values: g_K1 = 0.15 nanoS per picoF
  i_K1 = g_K1 * (V - E_K) / (1 + exp(0.07 * (V + 80)))
  E_K = R * T / F * ln(K_o / K_i)
Component transient_outward_K_current
  values: g_to = 0.19824 nanoS per picoF
  i_to = g_to * oa^3 * oi * (V - E_K)
Component transient_outward_K_current_oa_gate
  values: oa = 0.07351
  d(oa)/dtime = (oa_infinity - oa) / tau_oa
  alpha_oa = 0.65 * (exp((V + 18) / (-8.5)) + exp((V - 16) / (-59)))^(-1)
  beta_oa = 1.2 * (2.2 + exp((V + 75) / 18))^(-1)
  tau_oa = (alpha_oa + beta_oa)^(-1)
  oa_infinity = (1 + exp((V + 0.5) / (-10.5)))^(-1 / 3)
Component transient_outward_K_current_oi_gate
  values: oi = 0.9978
  d(oi)/dtime = (oi_infinity - oi) / tau_oi
  alpha_oi = (6.2 + exp((V + 105.2) / 9.85))^(-1)
  beta_oi = (7.54 + exp((V - 8.89) / (-12.87)))^(-1)
  tau_oi = (alpha_oi + beta_oi)^(-1)
  oi_infinity = (1 + exp((V + 43.377) / 6.45))^(-1)
Component ultrarapid_delayed_rectifier_K_current
  i_Kur_d = g_Kur_d * ua^3 * ui * (V - E_K)
  g_Kur_d = 0.00855 + 0.0779 / (1 + exp((V + 11) / (-16)))
Component ultrarapid_delayed_rectifier_K_current_ua_gate
  values: ua = 0.06039
  d(ua)/dtime = (ua_infinity - ua) / tau_ua
  alpha_ua = 1.47 * (exp((V + 33.2) / (-30.63)) + exp((V - 27.6) / (-30.65)))^(-1)
  beta_ua = 0.42 * (exp((V + 26.64) / 2.49) + exp((V + 44.41) / 20.36))^(-1)
  tau_ua = (alpha_ua + beta_ua)^(-1)
  ua_infinity = (1 + exp((V + 2.81) / (-9.49)))^(-1 / 3)
Component ultrarapid_delayed_rectifier_K_current_ui_gate
  values: ui = 0.9987
  d(ui)/dtime = (ui_infinity - ui) / tau_ui
  alpha_ui = (21 + exp((V - 185) / (-28)))^(-1)
  beta_ui = exp((V - 158) / 16)
  tau_ui = (alpha_ui + beta_ui)^(-1)
  ui_infinity = (1 + exp((V - 99.45) / 27.48))^(-1)
Component rapid_delayed_rectifier_K_current
  values: g_Kr = 0.06984 nanoS per picoF
  i_Kr = g_Kr * xr * (0.07 + 0.58 / (1 + exp((V + 15) / 22.4))) * (V - E_K)
Component rapid_delayed_rectifier_K_current_xr_gate
  values: xr = 8.647e-07
  d(xr)/dtime = (xr_infinity - xr) / tau_xr
  alpha_xr = 0.04 * (V - 248) / (1 - exp((V - 248) / (-28)))
  beta_xr = 0.028 * (V + 163) / (exp((V + 163) / 21) - 1)
  tau_xr = (alpha_xr + beta_xr)^(-1)
  xr_infinity = (1 + exp((V + 7.654) / (-5.377)))^(-1)
Component slow_delayed_rectifier_K_current
  values: g_Ks = 0.0561 nanoS per picoF
  i_Ks = g_Ks * xs^2 * (V - E_K)
Component slow_delayed_rectifier_K_current_xs_gate
  values: xs = 0.01853
  d(xs)/dtime = (xs_infinity - xs) / tau_xs
  alpha_xs = 1e-05 * (V + 28.5) / (1 - exp((V + 28.5) / (-115)))
  beta_xs = 0.00023 * (V + 28.5) / (exp((V + 28.5) / 3.3) - 1)
  tau_xs = (alpha_xs + beta_xs)^(-1)
  xs_infinity = (1 + exp((V - 13) / (-12)))^(-0.5)
Component sarcolemmal_Ca_current
  values: g_Ca = 0.24 nanoS per picoF
  i_Ca = g_Ca * d * f * f_Ca * (V - 65)
Component sarcolemmal_Ca_current_d_gate
  values: d = 5.448e-06
  d(d)/dtime = (d_infinity - d) / tau_d
  d_infinity = (1 + exp((V + 10) / (-6)))^(-1)
  tau_d = (1 - exp((V + 10) / (-6.24))) / (0.035 * (V + 10) * (1 + exp((V + 10) / 6.24)))
Component sarcolemmal_Ca_current_f_gate
  values: f = 0.9999
  d(f)/dtime = (f_infinity - f) / tau_f
  f_infinity = (1 + exp((V + 24.6) / 6.2))^(-1)
  tau_f = 400 * (1 + 4.5 * exp((-0.0007) * (V - 9)^2))^(-1)
Component sarcolemmal_Ca_current_f_Ca_gate
  values: f_Ca = 0.6535, tau_f_Ca = 2 millisecond
  d(f_Ca)/dtime = (f_Ca_infinity - f_Ca) / tau_f_Ca
  f_Ca_infinity = 0.29 + 0.8 * (1 + exp((Ca_i - 0.00012) / 6e-05))^(-1)
Component Ca_activated_Cl_current
  values: g_Cl_Ca = 0.3 nanoS per picoF
  i_Cl_Ca = g_Cl_Ca * q_Ca * (V - E_Cl)
  E_Cl = R * T / F * ln(Cl_o / Cl_i)
Component Ca_activated_Cl_current_q_Ca_gate
  values: q_Ca = 0, tau_q_Ca = 2 millisecond
  q_Ca_infinity = 1 - (1 + (Fn / 1.1e-10)^3)^(-1)
Component Na_Cl_cotransporter
  values: n = 4, delta_CT_n = 87.8251, g_CT = 0.115 nanoS per picoF
  CT_NaCl = g_CT * delta_CT_n / (E_Na - E_Cl + delta_CT_n)
Component sodium_potassium_pump
  values: Km_Na_i = 10 millimolar, Km_K_o = 1.5 millimolar, i_NaK_max = 0.6 picoA
  i_NaK = i_NaK_max * f_NaK * 1 / (1 + (Km_Na_i / Na_i)^1.5) * K_o / (K_o + Km_K_o)
  f_NaK = (1 + 0.1245 * exp((-0.1) * F * V / (R * T)) + 0.0365 * sigma * exp(-F * V / (R * T)))^(-1)
  sigma = 1 / 7 * (exp(Na_o / 67.3) - 1)
Component Na_Ca_exchanger_current
  values: I_NaCa_max = 1600 picoA, K_mNa = 87.5 millimolar, K_mCa = 1.38 millimolar, K_sat = 0.1
  i_NaCa = I_NaCa_max * (exp(0.35 * F * V / (R * T)) * Na_i^3 * Ca_o - exp((-0.65) * F * V / (R * T)) * Na_o^3 * Ca_i) / ((K_mNa^3 + Na_o^3) * (K_mCa + Ca_o) * (1 + K_sat * exp((-0.65) * V * F / (R * T))))
Component background_currents
  values: g_B_Na = 0.000674 nanoS per picoF, g_B_Ca = 0.00113 nanoS per picoF, g_B_K = 0 nanoS per picoF, g_B_Cl = 0.0018 nanoS per picoF
  i_B_Na = g_B_Na * (V - E_Na)
  i_B_Ca = g_B_Ca * (V - E_Ca)
  i_B_K = g_B_K * (V - E_K)
  i_B_Cl = g_B_Cl * (V - E_Cl)
  E_Ca = R * T / (2 * F) * ln(Ca_o / Ca_i)
Component Ca_pump_current
  values: i_p_Ca_max = 0.275 picoA
  i_p_Ca = i_p_Ca_max * Ca_i / (0.0005 + Ca_i)
Component Ca_release_current_from_JSR
  values: K_rel = 30 per millisecond, V_rel = 96.48 micrometre 3
  i_rel = K_rel * u^2 * v * w * (Ca_rel - Ca_i)
  Fn = 1e-12 * V_rel * i_rel - 5e-13 * (1 / (2 * F) * i_Ca - 1 / (5 * F) * i_NaCa)
Component Ca_release_current_from_JSR_u_gate
  values: u = 0
  d(u)/dtime = (u_infinity - u) / tau_u
  tau_u = 8
  u_infinity = (1 + exp((Fn - 3.4175e-13) / (-1.367e-15)))^(-1)
Component Ca_release_current_from_JSR_v_gate
  values: v = 1
  d(v)/dtime = (v_infinity - v) / tau_v
  tau_v = 1.91 + 2.09 * (1 + exp((Fn - 3.4175e-13) / (-1.367e-15)))^(-1)
  v_infinity = 1 - (1 + exp((Fn - 6.835e-14) / (-1.367e-15)))^(-1)
Component Ca_release_current_from_JSR_w_gate
  values: w = 0.9993
  d(w)/dtime = (w_infinity - w) / tau_w
  tau_w = (6 - 6 * exp((V - 7.9) / (-5))) / ((1 + 0.3 * exp((V - 7.9) / (-5))) * (V - 7.9))
  w_infinity = 1 - (1 + exp((V - 40) / (-17)))^(-1)
Component transfer_current_from_NSR_to_JSR
  values: tau_tr = 180 millisecond
  i_tr = (Ca_up - Ca_rel) / tau_tr
Component Ca_uptake_current_by_the_NSR
  values: I_up_max = 0.005 picoA, K_up = 0.00092 millimolar
  i_up = I_up_max / (1 + K_up / Ca_i)
Component Ca_leak_current_by_the_NSR
  values: Ca_up_max = 15 millimolar
  i_up_leak = I_up_max * Ca_up / Ca_up_max
Component Ca_buffers
  values: CMDN_max = 0.045 millimolar, TRPN_max = 0.35 millimolar, CSQN_max = 10 millimolar, Ca_CMDN = 0.002347 millimolar, Ca_TRPN = 0.008933 millimolar, Ca_CSQN = 6.916 millimolar
  Ca_CMDN = 200 * Ca_i * (1 - Ca_CMDN / CMDN_max) - 0.476 * Ca_CMDN / CMDN_max
  J_Ca_CMDN = d(Ca_CMDN)/dtime
  Ca_TRPN = 78.4 * Ca_i * (1 - Ca_TRPN / TRPN_max) - 0.392 * Ca_TRPN / TRPN_max
  J_Ca_TRPN = d(Ca_TRPN)/dtime
  Ca_CSQN = 0.48 * Ca_rel * (1 - Ca_CSQN / CSQN_max) - 0.4 * Ca_CSQN / CSQN_max
  J_Ca_CSQN = d(Ca_CSQN)/dtime
Component intracellular_ion_concentrations
  values: Na_i = 13.86 millimolar, Ca_i = 0.000131 millimolar, Cl_i = 29.95 millimolar, K_i = 136.9 millimolar, Ca_rel = 1.869 millimolar, Ca_up = 1.869 millimolar, V_i = 13668 micrometre 3, V_rel = 96.48 micrometre 3, V_up = 1109.52 micrometre 3
  d(Na_i)/dtime = ((-3) * i_NaK - (3 * i_NaCa + i_B_Na + i_Na)) / (V_i * F)
  d(K_i)/dtime = (2 * i_NaK - (i_K1 + i_to + i_Kur_d + i_Kr + i_Ks + i_B_K)) / (V_i * F)
  d(Cl_i)/dtime = i_Cl_Ca / (V_i * F)
  d(Ca_i)/dtime = (2 * i_NaCa - (i_p_Ca + i_Ca + i_B_Ca)) / (2 * V_i * F) + (V_up * (i_up_leak - i_up) + i_rel * V_rel) / V_i - (TRPN_max * J_Ca_TRPN + CMDN_max * J_Ca_CMDN)
  d(Ca_up)/dtime = i_up - (i_up_leak + i_tr * V_rel / V_up)
  d(Ca_rel)/dtime = i_tr - (i_rel + 31 * J_Ca_CSQN)
Component standard_ionic_concentrations
  values: Na_o = 140 millimolar, Ca_o = 1.8 millimolar, K_o = 5.4 millimolar, Cl_o = 132 millimolar

This is Mathematical Model of a Canine Atrial Action Potential, 2002 (CellML model, repository Chaste/cellml).

Publication: PMID 11893581, PMID 12062346

This is the original unchecked version of the model imported from the previous CellML model repository, 24-Jan-2006.
Since the publishment of the DiFrancesco-Noble model of cardiac myocyte electrophysiology in 1985 several other dynamic mathematical models of the cardiac action potential have been developed. These models include equations that describe transmembrane ion channels and pumps, as well as the intracellular calcium uptake and release activity of the sarcoplasmic reticulum and changing intracellular ionic concentrations. Dynamic models are carefully constructed to accurately simulate the experimentally observed electrophysiological behaviour of cells.
Time-dependent changes (transients) in ionic concentrations and action potentials are often observed in experiments. In mathematical models, transients may represent artifacts of the equations or may reflect physiological processes. In their 2002 paper, James Kneller, Rafael J. Ramirez, Denis Charter, Marc Courtemanche and Stanley Nattel studied electrophysiological transients in an ionic model of the canine atrial action potential. Their aims were to determine whether dynamic models reach stability during sustained pacing, to investigate the ionic basis of action potential transients in the model, and to compare real physiological action potential transients with those generated by the model. Their model was based on the previously published Ramirez-Nattel-Courtemanche (RNC) model of the canine action potential (see Ramirez et al. Canine Atrial Action Potential Model, 2000, also in the CellML model repository). In this model, I Cl,Ca brings Cl- into the cell, but there is no equation to account for Cl- efflux. In their 2002 modified version of the RNC model, James Kneller, Rafael J. Ramirez, Denis Charter, Marc Courtemanche and Stanley Nattel include an inward, electroneutral Na+-Cl- cotransporter (I Na,Ca), and a constant Cl- efflux through a leakage pathway (I b,Cl) (see the figure below).
After comparing the results simulated by the model with experimental data, James Kneller, Rafael J. Ramirez, Denis Chartier, Marc Courtemanche and Stanley Nattel conclude that model action potential duration and ionic transients stabilise with appropriate stimulus current assignment. They also found that their model agrees qualitatively with experimental observations, but quantitative discrepancies highlight limitations of model simulations.
The complete original paper reference is cited below:
Time-dependent transients in an ionically based mathematical model of the canine atrial action potential James Kneller, Rafael J. Ramirez, Denis Chartier, Marc Courtemanche and Stanley Nattel, 2002, American Journal of Physiology , 282, H1437-H1451. (Full text and PDF versions of the article are available for Journal Members on the AJP website.) PubMed ID: 11893581